SCN5A (sodium channel, voltage-gated, type V, alpha subunit)
Signalling relations curated in SPIKE. Organism: Homo sapiens.

Interacts with: RGS2 (IP) [PMID 16169070]; SNTG2 (Y2H) [PMID 12429735]